MNXR122518: RXN-8848.c

Reaction: NAD(P) (MNXM137) + anthranilate (MNXM188) + H2O (WATER) = NAD(P)H (MNXM162231) + 2-hydroxylaminobenzoic acid (MNXM3814)
Not balanced or not checked.
Compounds:
- NAD(P) (MNXM137; metacycM:NAD-P-OR-NOP), C21H25N7O14P2*, charge -1, SMILES [*]O[C@@H]1[C@H](O)[C@@H](COP(=O)([O-])OP(=O)([O-])OC[C@H]2O[C@@H]([N+]3=CC=CC(C(N)=O)=C3)[C@H](O)[C@@H]2O)O[C@H]1N1C=NC2=C(N)N=CN=C21
- anthranilate (MNXM188; chebi:16567), C7H6NO2, charge -1, SMILES NC1=C(C(=O)[O-])C=CC=C1
- H2O (WATER; mnx:WATER), H2O, charge 0, SMILES [H]O[H]
- NAD(P)H (MNXM162231; metacycM:NADH-P-OR-NOP), C21H26N7O14P2*, charge -2, SMILES [*]O[C@@H]1[C@H](O)[C@@H](COP(=O)([O-])OP(=O)([O-])OC[C@H]2O[C@@H](N3C=CCC(C(N)=O)=C3)[C@H](O)[C@@H]2O)O[C@H]1N1C=NC2=C1N=CN=C2N
- 2-hydroxylaminobenzoic acid (MNXM3814; chebi:25618), C7H7NO3, charge 0, SMILES O=C(O)C1=C(NO)C=CC=C1

The same reaction in each source database:
- MetaCyc RXN-8848: 2-hydroxylaminobenzoate + NAD(P)H + H+ => anthranilate + H2O + NAD(P)+
- ModelSEED rxn25193 (RXN-8848.c): H+ + o-Hydroxylaminobenzoate + NADH-P-OR-NOP = H2O + Anthranilate + NAD-P-OR-NOP
